Organism: Homo sapiens
Category: Metabolic

Description
Metabolites of Levobunolol are predicted with biotransformer.

Proteins
Cytochrome P450 3A4 (CYP3A4, P08684)

Compounds and other labels in the diagram
Levobunolol; Liver

References
PMID 35536252, PMID 11181494, PMID 3460094, PMID 3267210

Pathway: Levobunolol Predicted Metabolism Pathway (SMP0174591, PW176266)